EC 1.1.1.56: ribitol 2-dehydrogenase (BRENDA)
Reaction: ribitol + NAD+ = D-ribulose + NADH + H+
Class: Oxidoreductases > Acting on the CH-OH group of donors > With NAD+ or NADP+ as acceptor
Synonyms: adonitol dehydrogenase, NAD+-dependent ribitol dehydrogenase, RDH, ribitol dehydrogenase, ribitol dehydrogenase A, ribitol dehydrogenase B, ribitol dehydrogenase D, ribitol-specific dehydrogenase, ribitol: NAD+ 2-oxidoreductase, SpRDH
BRENDA pathways: degradation of sugar alcohols
KEGG pathways: Pentose and glucuronate interconversions
MetaCyc pathways: D-arabinitol degradation I; L-arabinose degradation II; ribitol degradation I

Protein:
- Klebsiella aerogenes, Mycobacterium sp., Cereibacter sphaeroides, Pantoea agglomerans, Gluconobacter oxydans, Providencia alcalifaciens, Providencia alcalifaciens RIMD 1656011, Escherichia coli, Sphingomonas sp. [Dothie 1985, Loviny 1985, Szumiko 1984, Fromm 1984, Jörnvall 1984, Taylor 1974, Fossitt 1966, Nordlie 1959, Kahle 1992, Muniruzzaman 1995, Adachi 2001, Singh 2016, Hassanin 2016, Wen 2020, Tran 2020]
- inducible enzyme; mutants with constitutive enzyme; Klebsiella aerogenes [Burleigh 1974, Charnetzky 1974]
- A0A0H3FYM1; Klebsiella aerogenes, Klebsiella aerogenes KCTC 2190 [Singh 2015]

Natural substrates and products:
- ribitol + NAD+ -> D-ribulose + NADH; Klebsiella aerogenes [Burleigh 1974, Charnetzky 1974]
- ribitol + NAD+ -> D-ribulose + NADH + H+; Klebsiella aerogenes, Klebsiella aerogenes KCTC 2190 [Singh 2016, Singh 2015]
- ribitol + NAD+ -> D-ribulose + NADH + H+ (high activity); Providencia alcalifaciens, Providencia alcalifaciens RIMD 1656011 [Hassanin 2016]

Substrates and products:
- no activity with NADP+; Klebsiella aerogenes, Klebsiella aerogenes KCTC 2190 [Singh 2015]
- no dehydrogenation activity for D-mannitol, D-sorbitol, D-galactitol, myo-inositol, or glycerol; Sphingomonas sp. [Tran 2020]
- the enzyme shows 8.6% activity with allitol, low activity with xylitol (1.8%) and no activity with D-sorbitol, L-arabitol, galactitol, D-mannitol, inositol and glycerol; Providencia alcalifaciens, Providencia alcalifaciens RIMD 1656011 [Hassanin 2016]
- allitol + NAD+ <=> D-psicose + NADH; Pantoea agglomerans [Muniruzzaman 1995]
- D-arabitol + NAD+ -> D-xylulose + NADH + H+; Klebsiella aerogenes, Cereibacter sphaeroides, Gluconobacter oxydans [Charnetzky 1974, Kahle 1992, Adachi 2001]
- D-glucitol + NAD+ -> ? + NADH; Cereibacter sphaeroides [Kahle 1992]
- D-psicose + NADH + H+ -> allitol + NAD+; Providencia alcalifaciens, Providencia alcalifaciens RIMD 1656011, Escherichia coli [Hassanin 2016, Wen 2020]
- D-ribitol + NAD+ -> D-ribulose + NADH + H+ (the catalytic amino acid residues of SpRDH consist of Cys37, His65, Glu66, and Glu157); Sphingomonas sp. [Tran 2020]
- D-sorbitol + NAD+ -> L-sorbose + NADH + H+; Pantoea agglomerans, Gluconobacter oxydans [Muniruzzaman 1995, Adachi 2001]
- D-xylitol + NAD+ -> ? + NADH + H+ (at 66% of the activity with ribitol); Sphingomonas sp. [Tran 2020]
- erythritol + NAD+ -> ? + NADH; Cereibacter sphaeroides, Pantoea agglomerans [Kahle 1992, Muniruzzaman 1995]
- L-arabitol + NAD+ -> L-xylulose + NADH + H+; Klebsiella aerogenes, Pantoea agglomerans, Gluconobacter oxydans [Burleigh 1974, Muniruzzaman 1995, Adachi 2001]
- L-arabitol + NAD+ <=> L-xylulose + NADH + H+; Klebsiella aerogenes [Fossitt 1966]
- L-mannitol + NAD+ <=> ?; Pantoea agglomerans [Muniruzzaman 1995]
- L-ribulose + NADH + H+ <=> ?; Gluconobacter oxydans [Adachi 2001]
- L-sorbitol + NAD+ <=> ?; Pantoea agglomerans [Muniruzzaman 1995]
- L-talitol + NAD+ <=> L-tagatose + NADH; Pantoea agglomerans [Muniruzzaman 1995]
- ribitol + NAD+ -> D-ribulose + NADH; Klebsiella aerogenes, Cereibacter sphaeroides, Pantoea agglomerans, Gluconobacter oxydans [Dothie 1985, Fromm 1984, Taylor 1974, Kahle 1992, Muniruzzaman 1995, Adachi 2001]
- ribitol + NAD+ -> D-ribulose + NADH + H+ (product: 85% yield); Klebsiella aerogenes [Singh 2016]
- xylitol + NAD+ -> D-xylulose + NADH + H+; Klebsiella aerogenes, Cereibacter sphaeroides, Pantoea agglomerans [Taylor 1974, Kahle 1992, Muniruzzaman 1995]
- xylitol + NAD+ -> D-xylulose + NADH + H+ (mutants have increased xylitol activity); Klebsiella aerogenes [Dothie 1985, Burleigh 1974]
- xylitol + NAD+ <=> D-xylulose + NADH + H+; Klebsiella aerogenes [Fossitt 1966]

Cofactors:
- NAD+; Klebsiella aerogenes, Cereibacter sphaeroides, Pantoea agglomerans, Gluconobacter oxydans, Providencia alcalifaciens, Sphingomonas sp. [Jörnvall 1984, Burleigh 1974, Taylor 1974, Fossitt 1966, Nordlie 1959, Kahle 1992, Muniruzzaman 1995, Adachi 2001, Singh 2016, Hassanin 2016, Tran 2020]
- NAD+ (dependent on); Klebsiella aerogenes [Singh 2015]
- NADH; Klebsiella aerogenes, Cereibacter sphaeroides, Gluconobacter oxydans [Burleigh 1974, Taylor 1974, Charnetzky 1974, Fossitt 1966, Nordlie 1959, Kahle 1992, Adachi 2001]

Metals and ions:
- no requirement for metal ions; Klebsiella aerogenes [Taylor 1974]
- not affected by Mn2+ and Co2+; Klebsiella aerogenes [Singh 2015]
- not influenced by Mn2+; Providencia alcalifaciens [Hassanin 2016]
- Ba2+ (209% activity at 5 mM); Klebsiella aerogenes [Singh 2015]
- Ba2+ (about 126.8% activity at 1 mM); Providencia alcalifaciens [Hassanin 2016]
- bacterial enzyme has no requirement for Zn2+; Klebsiella aerogenes [Jörnvall 1984]
- Ca2+ (245% activity at 5 mM); Klebsiella aerogenes [Singh 2015]
- Ca2+ (about 113.5% activity at 1 mM); Providencia alcalifaciens [Hassanin 2016]
- Co2+ (about 111% activity at 1 mM); Providencia alcalifaciens [Hassanin 2016]
- Mg2+ (0.02 M, requirement); Klebsiella aerogenes [Fossitt 1966]
- Mg2+ (162% activity at 5 mM); Klebsiella aerogenes [Singh 2015]
- Mg2+ (about 114.8% activity at 1 mM); Providencia alcalifaciens [Hassanin 2016]
- Na+ (slight increase); Pantoea agglomerans [Muniruzzaman 1995]
- Ni2+ (about 108% activity at 1 mM); Providencia alcalifaciens [Hassanin 2016]
- Sn2+ (slight increase); Pantoea agglomerans [Muniruzzaman 1995]
- Zn2+ activation; Mycobacterium sp. [Szumiko 1984]

Activators (+):
- sulfhydryl compounds (requirement); Klebsiella aerogenes [Fossitt 1966]

Inhibitors (-):
- 2-mercaptoethanol (competitive to ribitol); Klebsiella aerogenes [Taylor 1974]
- Ag+ (complete inhibition); Pantoea agglomerans [Muniruzzaman 1995]
- Chelating agents; Mycobacterium sp. [Szumiko 1984]
- Cu2+ (10-20% inhibition); Pantoea agglomerans [Muniruzzaman 1995]
- Cu2+ (50.5% residual activity at 5 mM); Klebsiella aerogenes [Singh 2015]
- Cu2+ (about 20% residual activity at 1 mM); Providencia alcalifaciens [Hassanin 2016]
- diethyldithiocarbamate (50% inhibition at a concentration of 50 mM); Klebsiella aerogenes [Taylor 1974]
- dithiothreitol; Klebsiella aerogenes [Taylor 1974]
- EDTA (the enzyme activity is mostly lost (about 97%) after EDTA treatment); Klebsiella aerogenes [Singh 2015]
- Fe3+ (27.2% residual activity at 5 mM); Klebsiella aerogenes [Singh 2015]
- Hg2+ (10-20% inhibition); Pantoea agglomerans [Muniruzzaman 1995]
- Hg2+ (complete inhibition at 1 mM); Klebsiella aerogenes [Singh 2015]
- Hg2+ (protection by NAD+); Klebsiella aerogenes [Taylor 1974]
- K+ (73.6% residual activity at 5 mM); Klebsiella aerogenes [Singh 2015]
- Ni2+ (10-20% inhibition); Pantoea agglomerans [Muniruzzaman 1995]
- o-phenanthroline (50% inhibition at a concentration of 50 mM); Klebsiella aerogenes [Taylor 1974]
- p-chloromercuribenzoate; Klebsiella aerogenes [Taylor 1974]
- p-mercuribenzoate (reversible by L-cysteine); Klebsiella aerogenes [Nordlie 1959]
- Zn2+ (10-20% inhibition); Pantoea agglomerans [Muniruzzaman 1995]
- Zn2+ (61.9% residual activity at 5 mM); Klebsiella aerogenes [Singh 2015]
- Zn2+ (about 43% residual activity at 1 mM); Providencia alcalifaciens [Hassanin 2016]

KM:
- 0.02 mM for NADH (pH 9.5, 25°C); Gluconobacter oxydans [Adachi 2001]
- 0.042 mM for NAD+ (at pH 10.0 and 35°C); Providencia alcalifaciens [Hassanin 2016]
- 0.077 mM for NAD+ (pH 9, 30°C); Cereibacter sphaeroides [Kahle 1992]
- 0.08 mM for NAD+ (pH 9.5, 25°C); Gluconobacter oxydans [Adachi 2001]
- 0.1 mM for NAD+ (pH 11); Klebsiella aerogenes [Taylor 1974]
- 0.16 mM for NAD+ (at pH 11.0 and 25°C); Klebsiella aerogenes [Singh 2015]
- 0.3 mM for NAD+ (pH 8.0, 25°C); Sphingomonas sp. [Tran 2020]
- 0.8 mM for D-ribulose (pH 9.5, 25°C); Gluconobacter oxydans [Adachi 2001]
- 0.8 mM for L-xylulose (pH 9.5, 25°C); Gluconobacter oxydans [Adachi 2001]
- 1.1 mM for D-ribulose (pH 9, 30°C); Cereibacter sphaeroides [Kahle 1992]
- 1.2 mM for ribitol (pH 9.5, 25°C); Gluconobacter oxydans [Adachi 2001]
- 1.5 mM for L-ribulose (pH 9.5, 25°C); Gluconobacter oxydans [Adachi 2001]
- 10.3 mM for ribitol (at pH 11.0 and 25°C); Klebsiella aerogenes [Singh 2015]
- 1000 mM for xylitol (pH 11); Klebsiella aerogenes [Taylor 1974]
- 107 mM for allitol (pH 9, 30°C); Pantoea agglomerans [Muniruzzaman 1995]
- 12.5 mM for D-xylulose (pH 9, 30°C); Cereibacter sphaeroides [Kahle 1992]
- 13.9 mM for ribitol (at pH 10.0 and 35°C); Providencia alcalifaciens [Hassanin 2016]
- 147 mM for L-arabitol (pH 7); Klebsiella aerogenes [Burleigh 1974]
- 178 mM for L-sorbitol (pH 9, 30°C); Pantoea agglomerans [Muniruzzaman 1995]
- 2.36 mM for NAD+ (pH 9, 30°C); Pantoea agglomerans [Muniruzzaman 1995]
- 233 mM for L-mannitol (pH 9, 30°C); Pantoea agglomerans [Muniruzzaman 1995]
- 273 mM for xylitol (pH 9, 30°C); Pantoea agglomerans [Muniruzzaman 1995]
- 32.2 mM for ribitol (pH 9, 30°C); Pantoea agglomerans [Muniruzzaman 1995]
- 5 mM for ribitol (pH 11); Klebsiella aerogenes [Taylor 1974]
- 579 mM for xylitol (pH 7); Klebsiella aerogenes [Burleigh 1974]
- 6.3 mM for ribitol (pH 9, 30°C); Cereibacter sphaeroides [Kahle 1992]
- 77 mM for xylitol (pH 9, 30°C); Cereibacter sphaeroides [Kahle 1992]
- 8 mM for ribitol (pH 7); Klebsiella aerogenes [Burleigh 1974]
- 8.5 mM for D-ribitol (pH 8.0, 25°C); Sphingomonas sp. [Tran 2020]
- 84.2 mM for L-arabitol (pH 9, 30°C); Pantoea agglomerans [Muniruzzaman 1995]

kcat:
- 10 s-1 for ribitol (at pH 10.0 and 35°C); Providencia alcalifaciens [Hassanin 2016]
- 28 s-1 for L-arabitol; Klebsiella aerogenes [Burleigh 1974]
- 29 s-1 for D-ribitol (pH 8.0, 25°C); Sphingomonas sp. [Tran 2020]
- 299 s-1 for ribitol; Klebsiella aerogenes [Burleigh 1974]
- 36 s-1 for xylitol; Klebsiella aerogenes [Burleigh 1974]

kcat/KM:
- 0.71 mM-1 s-1 for ribitol (at pH 10.0 and 35°C); Providencia alcalifaciens [Hassanin 2016]
- 3.5 mM-1 s-1 for D-ribitol (pH 8.0, 25°C); Sphingomonas sp. [Tran 2020]
- 30.9 mM-1 s-1 for ribitol (at pH 11.0 and 25°C); Klebsiella aerogenes [Singh 2015]

Specific activity:
- 144 µmol/min/mg; Pantoea agglomerans [Muniruzzaman 1995]
- 23000 µmol/min/mg (after crystallization); Klebsiella aerogenes [Fossitt 1966]
- 270-280 µmol/min/mg (for xylitol in crude extract); Klebsiella aerogenes [Fossitt 1966]
- 43.6 µmol/min/mg (ribitol dehydrogenase B); Klebsiella aerogenes [Burleigh 1974]
- 50-150 µmol/min/mg (for ribitol in crude extract); Klebsiella aerogenes [Fossitt 1966]
- 50-200 µmol/min/mg (for L-arabitol in crude extract); Klebsiella aerogenes [Fossitt 1966]
- 59 µmol/min/mg; Cereibacter sphaeroides [Kahle 1992]
- 83 µmol/min/mg (wild type enzyme); Klebsiella aerogenes [Taylor 1974]
- 90.5 µmol/min/mg; Klebsiella aerogenes [Nordlie 1959]

Localisation:
- cytoplasm; Gluconobacter oxydans [Adachi 2001]

Variants:
- G196P (mutant D, increased activity towards xylitol); Klebsiella aerogenes [Dothie 1985]

Subunits:
- monomers of 27000, mutant B, SDS-PAGE; Klebsiella aerogenes [Burleigh 1974]
- dimer (2 * 25000, SDS-PAGE); Cereibacter sphaeroides [Kahle 1992]
- homotetramer (4 * 25000, SDS-PAGE); Providencia alcalifaciens [Hassanin 2016]
- homotetramer (4 * 25800, calculated from amino acid sequence); Klebsiella aerogenes [Singh 2015]
- homotetramer (4 * 25928, calculated from amino acid sequence); Providencia alcalifaciens [Hassanin 2016]
- homotetramer (4 * 26650, liquid chromatography/mass spectrometry); Providencia alcalifaciens [Hassanin 2016]
- tetramer (4 * 25000, SDS-PAGE); Pantoea agglomerans, Gluconobacter oxydans [Muniruzzaman 1995, Adachi 2001]
- tetramer (4 * 25000, wild type enzyme, SDS-PAGE); Klebsiella aerogenes [Burleigh 1974]
- tetramer (4 * 27000, wild type enzyme, SDS-PAGE); Klebsiella aerogenes [Taylor 1974]
- trimer (3 * 39000, SDS-PAGE); Sphingomonas sp. [Tran 2020]

Molecular weight:
- 100000 Da (gel filtration); Gluconobacter oxydans [Adachi 2001]
- 100000-110000 Da (wild type, gel filtration); Klebsiella aerogenes [Taylor 1974]
- 104000 Da (gel filtration); Providencia alcalifaciens [Hassanin 2016]
- 110000 Da (gel filtration); Klebsiella aerogenes [Singh 2015]
- 117000 Da (gel filtration); Sphingomonas sp. [Tran 2020]
- 25000 Da (2 * 25000, SDS-PAGE); Cereibacter sphaeroides [Kahle 1992]
- 25000 Da (4 * 25000, SDS-PAGE); Pantoea agglomerans, Gluconobacter oxydans, Providencia alcalifaciens [Muniruzzaman 1995, Adachi 2001, Hassanin 2016]
- 25000 Da (4 * 25000, wild type enzyme, SDS-PAGE); Klebsiella aerogenes [Burleigh 1974]
- 25800 Da; Klebsiella aerogenes [Singh 2015]
- 26000 Da (SDS-PAGE); Escherichia coli [Wen 2020]
- 26650 Da; Providencia alcalifaciens [Hassanin 2016]
- 27000 Da (4 * 27000, wild type enzyme, SDS-PAGE); Klebsiella aerogenes [Taylor 1974]
- 50000 Da (gel filtration); Cereibacter sphaeroides [Kahle 1992]
- 92000 Da (gel filtration); Pantoea agglomerans [Muniruzzaman 1995]

pH optimum:
- 10; Providencia alcalifaciens [Hassanin 2016]
- 11; Klebsiella aerogenes [Singh 2015]
- 11 (alcohol oxidation); Klebsiella aerogenes [Taylor 1974]
- 6-6.5 (sugar reduction); Klebsiella aerogenes [Fossitt 1966]
- 6.5 (sugar reduction); Cereibacter sphaeroides [Kahle 1992]
- 7.4 (sugar reduction); Klebsiella aerogenes [Fromm 1984]
- 8 (alcohol oxidation); Klebsiella aerogenes [Fromm 1984]
- 8 (in phosphate buffer); Sphingomonas sp. [Tran 2020]
- 8.5-9 (alcohol oxidation); Klebsiella aerogenes [Fossitt 1966]
- 9-10 (alcohol oxidation); Pantoea agglomerans [Muniruzzaman 1995]
- 9-10.3 (alcohol oxidation); Cereibacter sphaeroides [Kahle 1992]

pH range:
- 10.7 (50% of maximal activity); Cereibacter sphaeroides [Kahle 1992]
- 6 (sugar reduction); Gluconobacter oxydans [Adachi 2001]
- 7-9.5 (pH 7.0: about 50% of maximal activity, pH 9.5: about 50% of maximal activity, in phosphate buffer); Sphingomonas sp. [Tran 2020]
- 8 (50% of maximal activity); Cereibacter sphaeroides [Kahle 1992]
- 9-11 (the enzyme shows about 25% activity at pH 9.0, while at pH 10.5 and 11.0 the activity is 85.6 and 68.11% respectively of that at pH 10.0); Providencia alcalifaciens [Hassanin 2016]
- 9.5-10.5 (alcohol oxidation); Gluconobacter oxydans [Adachi 2001]

Temperature optimum:
- 28 °C; Klebsiella aerogenes [Taylor 1974]
- 35 °C; Providencia alcalifaciens [Hassanin 2016]
- 45 °C; Cereibacter sphaeroides, Klebsiella aerogenes [Kahle 1992, Singh 2015]
- 60 °C; Sphingomonas sp. [Tran 2020]

Temperature range:
- 25-45 °C (about 90% activity at 25°C, 100% activity at 35°C, about 80% activity at 40°C, about 55% activity at 45°C); Providencia alcalifaciens [Hassanin 2016]
- 40-70 °C (40°C: about 55% of maximal activity, 70°C: about 70% of maximal activity); Sphingomonas sp. [Tran 2020]
- 50-60 °C (the enzyme retains more than 90% of the maximum activity at 50°C, with more than 85% activity at 55°C, and more than 80% at 60°C); Klebsiella aerogenes [Singh 2015]
- 8 °C (50% of maximal activity); Gluconobacter oxydans [Adachi 2001]

pH stability:
- 10-11 (unstable at high pH values); Klebsiella aerogenes [Taylor 1974]
- 9-11; Pantoea agglomerans [Muniruzzaman 1995]

Thermal stability:
- 25-50 °C (the enzyme retains 72, 72, 48 and 0% of its initial activity after 4 h at 25, 30, 40 and 50°C, respectively); Providencia alcalifaciens [Hassanin 2016]
- 37 °C (extensive activity loss at pH 8 for 15 min); Klebsiella aerogenes [Nordlie 1959]
- 4-40 °C (2.5 h, stable); Sphingomonas sp. [Tran 2020]
- 4-60 °C (50% enzyme activity loss after 1 min to 15 days); Cereibacter sphaeroides [Kahle 1992]
- 40-60 °C (the enzyme shows half-lives of 25.7, 15.3, 7.5, 3.1, and 0.45 h at 40°C, 45°C, 50°C, 55°C, and 60°C, respectively); Klebsiella aerogenes [Singh 2015]
- 50 °C (3 h, 30% loss of activity); Sphingomonas sp. [Tran 2020]
- 55 °C (half-life of mutant B is 6 min, half-life of mutant D is 30 min, half-life of wild-type enzyme is 20 min); Klebsiella aerogenes [Dothie 1985]
- 60 °C (20 min, complete loss of activity); Sphingomonas sp. [Tran 2020]

Stability:
- freezing and thawing causes 30-40% decrease of mutant B enzyme activity; Klebsiella aerogenes [Burleigh 1974]
- freezing and thawing causes 5-8% decrease of wild type enzyme activity; Klebsiella aerogenes [Burleigh 1974]
- half life in crude extract at 55°C mutant B: 6 min; Klebsiella aerogenes [Dothie 1985]
- half life in crude extract at 55°C mutant D: 30 min; Klebsiella aerogenes [Dothie 1985]
- half life in crude extract at 55°C wild type: 20 min; Klebsiella aerogenes [Dothie 1985]
- NAD+ improves stability and reverses inhibition; Klebsiella aerogenes [Taylor 1974, Nordlie 1959]
- repeated freezing and thawing results in extensive activity loss; Klebsiella aerogenes [Nordlie 1959]
- unstable in dilute solutions; Klebsiella aerogenes [Taylor 1974]

Storage:
- -20°C wild type enzyme shows only slight loss of activity in phosphate buffer pH 7.0; Klebsiella aerogenes [Taylor 1974]
- 2°C presence of NAD+ several days; Klebsiella aerogenes [Taylor 1974]
- mutant B enzyme inactive after freezing for 2 months, half life of 10 days at 2°C; Klebsiella aerogenes [Burleigh 1974]
- stable at 3°C in phosphate buffer, pH 7.4 for 1 month, unstable below pH 5.5 and at repeated freezing and thawing; Klebsiella aerogenes [Fromm 1984]
- wild type enzyme can be stored frozen for months without greater loss of activity , half life of 70 days at 2°C; Klebsiella aerogenes [Burleigh 1974]

Cloning:
- expressed in Escherichia coli BL21(DE3) cells; Providencia alcalifaciens [Hassanin 2016]
- expressed in Escherichia coli BL21-CodonPlus (DE3)-RIL cells; Klebsiella aerogenes [Singh 2015]
- expression in Escherichia coli; Escherichia coli [Wen 2020]
- wild type; Klebsiella aerogenes [Loviny 1985]

Purification:
- Ni-NTA column chromatography; Klebsiella aerogenes [Singh 2015]
- nickel-charged Sepharose resin column chromatography; Providencia alcalifaciens [Hassanin 2016]
- ribitol dehydrogenase A and B; Klebsiella aerogenes [Dothie 1985]
- ribitol dehydrogenase B; Klebsiella aerogenes [Burleigh 1974]
- wild type; Klebsiella aerogenes [Taylor 1974]

Application:
- synthesis (the recombinant Escherichia coli expressing D-psicose-3-epimerase (DPE), ribitol dehydrogenase (RDH) and formate dehydrogenase (FDH) is constructed and used together with immobilized GI for allitol bioproduction from D-glucose. The conditions of allitol biotransformation, the cell catalytic activity resistance, the cell cultivation medium, and fed-batch culture conditions are optimized); Escherichia coli [Wen 2020]

Names used:
- NAD+-dependent ribitol dehydrogenase; Klebsiella aerogenes [Singh 2015]
- RDH; Klebsiella aerogenes, Providencia alcalifaciens, Escherichia coli [Singh 2016, Singh 2015, Hassanin 2016, Wen 2020]
- ribitol dehydrogenase; Sphingomonas sp. [Tran 2020]
- ribitol dehydrogenase A (wild type); Klebsiella aerogenes [Dothie 1985]
- ribitol dehydrogenase B (mutant enzyme with different properties); Klebsiella aerogenes [Dothie 1985, Burleigh 1974]
- ribitol dehydrogenase D (mutant enzyme with different properties); Klebsiella aerogenes [Dothie 1985]
- ribitol-specific dehydrogenase; Klebsiella aerogenes [Singh 2015]
- ribitol: NAD+ 2-oxidoreductase; Klebsiella aerogenes [Singh 2016, Singh 2015]
- SpRDH; Sphingomonas sp. [Tran 2020]

References:
[Dothie 1985] Dothie, J.M.; Giglio, J.R.; Moore, C.B.; Tayler, S.S.; Hartley, B.S. Ribitol dehydrogenase of Klebsiella aerogenes. Sequence and properties of wild-type and mutant strains (1985), Biochem. J., 230, 569-578.
[Loviny 1985] Loviny, T.; Norton, P.M.; Hartley, B.S. Ribitol dehydrogenase of Klebsiella aerogenes. Sequence of the structural gene (1985), Biochem. J., 230, 579-585.
[Szumiko 1984] Szumiko, T.; Byra, A. The possible occurrence of zinc in ribitol and sorbitol dehydrogenases from Mycobacterium sp. 279 (1984), Acta Biochim. Pol., 31, 401-408.
[Fromm 1984] Fromm, H.J. D-Ribulose (1984), Methods Enzym. Anal. , 3rd Ed. (Bergmeyer, H. U. , ed. ), 6, 432-437.
[Jörnvall 1984] Jörnvall, H.; v.Bahr-Lindström, H.; Jany, K.D.; Ulmer, W.; Fröschle, M. Extended superfamily of short alcohol-polyol-sugar dehydrogenases: structural similarities between glucose and ribitol dehydrogenases (1984), FEBS Lett., 165, 190-196.
[Burleigh 1974] Burleigh, B.D.; Rigby, P.W.J.; Hartley, B.S. A comparison of wild-type and mutant ribitol dehydrogenases from Klebsiella aerogenes (1974), Biochem. J., 143, 341-352.
[Taylor 1974] Taylor, S.S.; Rigby, P.W.J.; Hartley, B.S. Ribitol dehydrogenase from Klebsiella aerogenes. Purification and subunit structure (1974), Biochem. J., 141, 693-700.
[Charnetzky 1974] Charnetzky, W.T.; Mortlock, R.P. Ribitol catabolic pathway in Klebsiella aerogenes (1974), J. Bacteriol., 119, 162-169.
[Fossitt 1966] Fossitt, D.D.; Wood, W.A. Pentitol dehydrogenases of Aerobacter aerogenes (1966), Methods Enzymol., 9, 180-184.
[Nordlie 1959] Nordlie, R.C.; Fromm, H.J. Ribitol dehydrogenase. II. Studies on the reaction mechanism (1959), J. Biol. Chem., 234, 2523-2531.
[Kahle 1992] Kahle, C.; Schneider, K.H.; Giffhorn, F. Pentitol metabolism of Rodobacter sphaeroides Si4: purification and characterization of a ribitol dehydrogenase (1992), J. Gen. Microbiol., 138, 1277-1281.
[Muniruzzaman 1995] Muniruzzaman, S.; Kunisha, Y.; Ichiraku K.; Izumori, K. Purification and characterization of a ribitol dehydrogenase from Enterobacter agglomerans strain 221e (1995), J. Ferment. Bioeng., 79, 496-498.
[Adachi 2001] Adachi, O.; Fuji, Y.; Ano, Y.; Moonmangmee, D.; Toyama, H.; Shinagawa, E.; Theeragool, G.; Lotong, N.; Matsushita, K. Membrane-bound sugar alcohol dehydrogenase in acetic acid bacteria catalyzes L-ribulose formation and NAD-dependent ribitol dehydrogenase is independent of the oxidative fermentation (2001), Biosci. Biotechnol. Biochem., 65, 115-125.
[Singh 2016] Singh, R.; Singh, R.; Kim, S.; Sigdel, S.; Park, J.; Choi, J.; Kim, I.; Lee, J. D-Ribulose production by a ribitol dehydrogenase from Enterobacter aerogenes coupled with an NADH regeneration system (2016), Biochem. Eng. J., 109, 189-196.
[Singh 2015] Singh, R.; Singh, R.; Kim, I.W.; Sigdel, S.; Kalia, V.C.; Kang, Y.C.; Lee, J.K. An efficient ribitol-specific dehydrogenase from Enterobacter aerogenes (2015), Enzyme Microb. Technol., 72, 56-64.
[Hassanin 2016] Hassanin, H.A.; Wang, X.; Mu, W.; Zhang, T.; Jiang, B. Cloning and characterization of a new ribitol dehydrogenase from Providencia alcalifaciens RIMD 1656011 (2016), J. Sci. Food Agric., 96, 2917-2924.
[Wen 2020] Wen, X.; Lin, H.; Ren, Y.; Li, C.; Zhang, C.; Song, X.; Lin, J.; Lin, J. Optimization for allitol production from D-glucose by using immobilized glucose isomerase and recombinant E. coli expressing D-psicose-3-epimerase, ribitol dehydrogenase and formate dehydrogenase (2020), Biotechnol. Lett., 42, 2135-2145 .
[Tran 2020] Tran, K.N.; Pham, N.; Jang, S.H.; Lee, C. Purification and characterization of a novel medium-chain ribitol dehydrogenase from a lichen-associated bacterium Sphingomonas sp. (2020), PLoS ONE, 15, e0235718 .